Organism: Photobacterium profundum (strain SS9)

Sub-pathway: ADP-L-glycero-beta-D-manno-heptose from D-glycero-beta-D-manno-heptose 7-phosphate
Step 1 of 4: Bifunctional protein HldE, gene hldE (PBPRA0449), UniProt Q6LUZ5, EC 2.7.1.167, 2.7.7.70
  D-glycero-beta-D-manno-heptose 7-phosphate + ATP = D-glycero-beta-D-manno-heptose 1,7-bisphosphate + ADP + H(+) [RHEA:27473]
  D-glycero-beta-D-manno-heptose 1-phosphate + ATP + H(+) = ADP-D-glycero-beta-D-manno-heptose + diphosphate [RHEA:27465]
  Evidence for the pathway: by sequence model
Step 3 of 4: Bifunctional protein HldE, gene hldE (PBPRA0449), UniProt Q6LUZ5, EC 2.7.1.167, 2.7.7.70
  D-glycero-beta-D-manno-heptose 7-phosphate + ATP = D-glycero-beta-D-manno-heptose 1,7-bisphosphate + ADP + H(+) [RHEA:27473]
  D-glycero-beta-D-manno-heptose 1-phosphate + ATP + H(+) = ADP-D-glycero-beta-D-manno-heptose + diphosphate [RHEA:27465]
  Function: Catalyzes the phosphorylation of D-glycero-D-manno-heptose 7-phosphate at the C-1 position to selectively form D-glycero-beta-D-manno-heptose-1,7-bisphosphate.
  Function: Catalyzes the ADP transfer from ATP to D-glycero-beta-D-manno-heptose 1-phosphate, yielding ADP-D-glycero-beta-D-manno-heptose.
  Evidence for the pathway: by sequence model

Pathway: ADP-L-glycero-beta-D-manno-heptose biosynthesis (nucleotide-sugar biosynthesis) in Photobacterium profundum (strain SS9).
